MIR885 (microRNA 885)
Signalling relations curated in SPIKE. Organism: Homo sapiens.

- Downstream: MIR885 inhibits (-) CDK2 by mrna stability [ 0, PMID 19404929] [Wan 2011, PMID 21741842]